PELI1 (pellino E3 ubiquitin protein ligase 1)
Homo sapiens, CollecTRI2

Regulator class: candidate transcription cofactor
Content: signed links from curated resources and from text mining of abstracts (ExTRI2); counts in brackets are statements of an increase or a decrease

Activated targets (31):
- AKT1 (AKT serine/threonine kinase 1): ExTRI2; PMID 33841146
- ATM (ATM serine/threonine kinase): ExTRI2; PMID 30952868
- BCL6 (BCL6 transcription repressor): ExTRI2; PMID 25295537
- BIRC2 (baculoviral IAP repeat containing 2): ExTRI2 (2 up, 0 down); PMID 27248820, 27377744
- BIRC3 (baculoviral IAP repeat containing 3): ExTRI2 (7 up, 0 down); PMID 27248820, 29249938, 32537701
- CASP1 (caspase 1): ExTRI2; PMID 34706239
- CASP8 (caspase 8): ExTRI2; PMID 29078411
- CAT (catalase): ExTRI2; PMID 29860626
- CDKN1A (cyclin dependent kinase inhibitor 1A): ExTRI2; PMID 36231077
- CFLAR (CASP8 and FADD like apoptosis regulator): ExTRI2; PMID 29078411
- CXCL8 (C-X-C motif chemokine ligand 8): ExTRI2 (2 up, 0 down); PMID 26082489, 12496252
- ERN1 (endoplasmic reticulum to nucleus signaling 1): ExTRI2 (2 up, 0 down); PMID 31260751
- GJA1 (gap junction protein alpha 1): ExTRI2; PMID 30371196
- IFNB1 (interferon beta 1): ExTRI2 (3 up, 1 down); PMID 26131354, 22902624, 23846693
- IL17A (interleukin 17A): ExTRI2; PMID 36646143, 32873845
- IL1B (interleukin 1 beta): ExTRI2 (2 up, 0 down); PMID 34706239, 36763609
- IL6 (interleukin 6): ExTRI2 (2 up, 1 down); PMID 29249938, 37296648, 36763609
- MAP3K7 (mitogen-activated protein kinase kinase kinase 7): ExTRI2; PMID 28475177
- MAPKAPK2 (MAPK activated protein kinase 2): ExTRI2; PMID 28177171
- MMP2 (matrix metallopeptidase 2): ExTRI2; PMID 34991623
- NLRP3 (NLR family pyrin domain containing 3): ExTRI2; PMID 34706239
- NOS2 (nitric oxide synthase 2): ExTRI2 (2 up, 0 down); PMID 29249938
- NOS3 (nitric oxide synthase 3): ExTRI2; PMID 33841146
- RIPK1 (receptor interacting serine/threonine kinase 1): ExTRI2 (2 up, 0 down); PMID 29078411, 36763609
- SNAI1 (snail family transcriptional repressor 1): ExTRI2 (5 up, 0 down); PMID 28009353
- SNAI2 (snail family transcriptional repressor 2): ExTRI2 (5 up, 0 down); PMID 28009353
- SOD1 (superoxide dismutase 1): ExTRI2; PMID 29860626
- STAT1 (signal transducer and activator of transcription 1): ExTRI2; PMID 31720043
- TGFB1 (transforming growth factor beta 1): ExTRI2 (2 up, 0 down); PMID 25446187
- TP53 (tumor protein p53): ExTRI2; PMID 29523541
- VIM (vimentin): ExTRI2; PMID 28009353

Repressed targets (12):
- HPD (4-hydroxyphenylpyruvate dioxygenase): ExTRI2; PMID 31537781
- IL1R1 (interleukin 1 receptor type 1): ExTRI2; PMID 20171181
- BCL2L1 (BCL2 like 1): ExTRI2; PMID 34738714
- RIPK3 (receptor interacting serine/threonine kinase 3): ExTRI2 (1 up, 1 down); PMID 30269743, 29883609
- REL (REL proto-oncogene, NF-kB subunit): ExTRI2; PMID 21874024
- IRAK1 (interleukin 1 receptor associated kinase 1): ExTRI2; PMID 34931135
- CEBPB (CCAAT enhancer binding protein beta): ExTRI2; PMID 33017390
- CDH1 (cadherin 1): ExTRI2; PMID 28009353
- CTNNB1 (catenin beta 1): ExTRI2; PMID 28009353
- KLF2 (KLF transcription factor 2): ExTRI2; PMID 33707688
- TNF (tumor necrosis factor): ExTRI2 (1 up, 2 down); PMID 37296648, 36763609, 32984077
- ICOS (inducible T cell costimulator): ExTRI2 (0 up, 2 down); PMID 33707688

Targets with no sign in the literature, given a positive sign by the database's default rules (12):
- CPT2 (carnitine palmitoyltransferase 2): ExTRI2; PMID 33885999
- TSC2 (TSC complex subunit 2): ExTRI2; PMID 33215753
- CS (citrate synthase): ExTRI2; PMID 33885999
- IL23A (interleukin 23 subunit alpha): ExTRI2; PMID 32873845
- MDM4 (MDM4 regulator of p53): ExTRI2; PMID 29523541
- IL22 (interleukin 22): ExTRI2; PMID 32873845
- TSC1 (TSC complex subunit 1): ExTRI2; PMID 33215753
- TRAF3 (TNF receptor associated factor 3): ExTRI2; PMID 32987149, 23603814
- ACADM (acyl-CoA dehydrogenase medium chain): ExTRI2; PMID 33885999
- IL24 (interleukin 24): ExTRI2; PMID 32873845
- CD40LG (CD40 ligand): ExTRI2; PMID 27481129
- IL21 (interleukin 21): ExTRI2; PMID 32873845
